CDK17: innate immunity interactions
Curated in InnateDB. Organism: Homo sapiens.

- APP physically associates with CDK17 (PCTK2) (physical association). protein array, PMID 21832049